SynGO synapse annotation of Ppp3cc
GO-CAM causal activity model. Organism: Mus musculus.
Rationale: Using immuno electron microscopy (figure 3), it is shown that calcineurin gamma (PPP3CC) is present in the presynaptic cytosol. The antibody used is costum made, and was tested with RNA knockdown (Figure 4).. Experimental description: vibratome sections of 4% paraformaldehyde and 0.1% glutaraldehyde perfusion-fixed mouse hippocampi were immunostained using rabbit anti-mouse CNA antiserum overnight at room temperature.

Annotated activities:
1. activity of Ppp3cc [PMID 26627835]
   occurs in: presynaptic cytosol (part of glutamatergic synapse (part of hippocampal formation)) [PMID 26627835]

Gene products: Ppp3cc